Transcriptional activation of p53 responsive genes

Organism: Homo sapiens
Source: Reactome R-HSA-69560

p53 causes G1 arrest by inducing the expression of a cell cycle inhibitor, p21 (El-Deiry et al, 1993; Harper et al, 1993; Xiong et al, 1993). P21 binds and inactivates Cyclin-Cdk complexes that mediate G1/S progression, resulting in lack of phosphorylation of Rb, E2F sequestration and cell cycle arrest at the G1/S transition. Mice with a homozygous deletion of p21 gene are deficient in their ability to undergo a G1/S arrest in response to DNA damage (Deng et al, 1995).
References, PMID: 7664346, 8259214, 8242751, 8242752

Parent pathway: p53-Dependent G1 DNA Damage Response
Sub-pathways:
- Transcriptional activation of cell cycle inhibitor p21

Genes (sub-pathways included) (4): CDKN1A, PCBP4, TP53, ZNF385A